# ScrR - Lactobacillaceae

Organism: Lactobacillaceae
Source: RegPrecise 3
Regulator type: Transcription factor
Regulation mode: repressor
Genomes: Lactobacillus plantarum WCFS1 (5 genes); Lactobacillus johnsonii NCC 533 (3 genes); Lactobacillus acidophilus NCFM (3 genes); Pediococcus pentosaceus ATCC 25745 (6 genes); Lactobacillus sakei subsp. sakei 23K (3 genes); Lactobacillus fermentum IFO 3956 (2 genes); Lactobacillus salivarius subsp. salivarius UCC118 (3 genes)
Most common sites: TATGTCAATCGTTTGACATT, TGTATCAAACGCTTGACATA, TATGTCAAGCGTTTGATACA, AATGTCAAACGATTGACATA, TATGTCAAACGAATAACAGT, TATGATAAGCGCTTGACATA

Regulated gene orthologs, most conserved first:
- scrA (Sucrose-specific PTS system, EIIABC component (EC 2.7.1.69)): 7 of 7 genomes (lp_0185, LJ0519, LBA0401, PEPE_0518, LSA1792, LAF_1578, LSL_0066)
- scrB (Sucrose-6-phosphate hydrolase (EC 3.2.1.26)): 7 of 7 genomes (lp_0187, LJ0518, LBA0400, PEPE_0519, LSA1793, LAF_1580, LSL_0065)
- scrR (Sucrose utilization transcriptional regulator ScrR, LacI family): 6 of 7 genomes (lp_0188, LJ0517, LBA0399, PEPE_0520, LSA1794, LSL_0064)
- scrK (Fructokinase (EC 2.7.1.4)): 2 of 7 genomes (lp_0184, PEPE_0516)
- agl4 (Oligo-1,6-glucosidase (EC 3.2.1.10)): 2 of 7 genomes (lp_0189, PEPE_0521)
- agaB (Alpha-galactosidase (EC 3.2.1.22)): 1 of 7 genomes (PEPE_0517)

Biological process: Sucrose utilization
Effector: Sucrose-6-phosphate
Regulator family: LacI
